Increased, intracellular chloride (Cl-) leads to Inactive, membrane depolarization
Key event relationship 1465, AOP-Wiki
Upstream event: Increased, intracellular chloride (Cl-)
Downstream event: Inactive, membrane depolarization

Part of:
- Molecular events lead to epilepsy (AOP 215)